Pathway figure: FSH regulates glucose‐stimulated insulin secretion: A bell‐shaped curve effect
Paper: FSH regulates glucose‐stimulated insulin secretion: A bell‐shaped curve effect. Hong Zhu, et al. J Diabetes. 2024 Apr;16(4):e13546. PMC11006606, F1
Possible Homo sapiens genes, matched automatically to the figure's text: SLC2A2, BRD2, CGA, FSHB, FSHR, GAST, GALNS, PAGR1, ATP8A2, ADCY1, ADCY2, ADCY3, ADCY4, ADCY5, ADCY6, ADCY7, ADCY8, ADCY9, ADCY10, PRKAR1A, PRKAR1B, PRKAR2A, PRKAR2B, PRKACA, PRKACB, PRKACG, CAMP

Caption: Follicle‐stimulating hormone (FSH) regulates glucose‐stimulated insulin secretion (GSIS) through FSHR. (A) Low levels of FSH (<10 IU/L), through FSHR, activate Gαs protein, causing adenylatecyclase (AC) activation, promoting the cAMP/PKA pathway and intracellular Ca2+ levels to enhance GSIS. (B) High levels of FSH (>10 IU/L), through FSHR, activate Gαi protein, simultaneously, inhibiting the activation of AC, attenuating the cyclic adenosine monophosphate/protein kinase A (cAMP/PKA) pathway and intracellular Ca2+signaling, inhibiting the promoting effect of GSIS. ATP, adenosine triphosphate; FSHR, follicle‐stimulating hormone receptor; Glut2, glucose transporter 2; TCA cycle, tricarboxylic acid cycle.
